FGF19 alleviates LPS-induced hepatocytes apoptosis associated with AMPK activation in vivo and in vitro
Intestine-derived fibroblast growth factor 19 alleviates lipopolysaccharide-induced liver injury by regulating bile acid homeostasis and directly improving oxidative stress. Xiaomeng Tang, et al. J Intensive Med. 2025 Jan;5(1). PMC11763227, F4

FGF19 alleviates LPS-induced hepatocytes apoptosis associated with AMPK activation in vivo and in vitro. The mice were divided into the four groups (n=6/group). A: IPA integrated analysis of metabolomic data (n=5). B: Immunohistochemical analysis for the expression of p-AMPK in livers.ABC transporter: ATP-binding cassette transporter; AKT1: RAC-alpha serine/threonine-protein kinase; AMPK: AMP-activated protein kinase; AP-1: Activator Protein 1; ASIC5: Acid-sensing ion channel 5; EGFR: Epidermal Growth Factor Receptor; FGF19: Fibroblast growth factor 19; FOS: Fos proto-oncogene, AP-1 transcription factor subunit; IPA: Ingenuity pathways analysis; LPS: Lipopolysaccharide; p-AMPK: Phosphorylated AMPK

Possible Homo sapiens genes, matched automatically to the figure's text: AN, FOS, FGF19
